*Steroid Biosynthesis in Trypanosoma cruzi Dm28c
Subsystem of iIS312_Trypomastigote, a genome-scale metabolic model of Trypanosoma cruzi Dm28c. It holds 8 reactions and 8 genes.

reaction | equation | compartment | EC | gene rule | PMID
C14STRr: C-14 sterol reductase | 4 4 dimethylcholesta 8 14 24 trienol + H+ + NADPH => 4 4 dimethylzymosterol + NADP+ | endoplasmic reticulum | - | TCDM_06655 | -
C24STRer: C s24 sterol reductase  endoplamic reticular | Ergosta 5 7 22 24 28 tetraen 3beta ol + H+ + NADPH => Ergosterol + NADP+ | endoplasmic reticulum | 1.3.1.71 | TCDM_04950 | - Closed in the default model.
HMGCOARx: Hydroxymethylglutaryl CoA reductase (ir) | 2 H+ + Hydroxymethylglutaryl CoA + 2 NADPH => CoA + R Mevalonate C6H11O4 + 2 NADP+ | peroxisome/glyoxysome | 1.1.1.34 | TCDM_02105 | - Closed in the default model.
MEVK1x: Mevalonate kinase (atp) | ATP C10H12N5O13P3 + R Mevalonate C6H11O4 => R 5 Phosphomevalonate + ADP C10H12N5O10P2 + H+ | peroxisome/glyoxysome | 2.7.1.36 | TCDM_05528 | - Closed in the default model.
PMEVKx: Phosphomevalonate kinase | R 5 Phosphomevalonate + ATP C10H12N5O13P3 => R 5 Diphosphomevalonate + ADP C10H12N5O10P2 | peroxisome/glyoxysome | 2.7.4.2 | TCDM_03152 | -
DPMVDx: Diphosphomevalonate decarboxylase | R 5 Diphosphomevalonate + ATP C10H12N5O13P3 => ADP C10H12N5O10P2 + CO2 + Isopentenyl diphosphate + Phosphate | peroxisome/glyoxysome | 4.1.1.33 | TCDM_09463 | -
IPDDIx: Isopentenyl-diphosphate D-isomerase | Isopentenyl diphosphate => Dimethylallyl diphosphate | peroxisome/glyoxysome | 5.3.3.2 | TCDM_01649 | - Closed in the default model.
LNSTLSr: Lanosterol synthase | S Squalene 2 3 epoxide => Lanosterol | endoplasmic reticulum | 5.4.99.7 | TCDM_01843 | -